Relations of Homo sapiens PROSER2 in PhosphoSitePlus, through Pathway Commons

PROSER2 has its phosphorylation controlled by CHEK1 [PMID 18088087, 18669648, 19276368, 19690332, 20068231, 20071362 and 21 more].